Organism: Daucus carota (Wild carrot)

Sub-pathway: S-adenosyl-L-methionine from L-methionine
Step 1 of 1: S-adenosylmethionine synthase 1, gene SAMS1, UniProt Q56TU4, EC 2.5.1.6
  L-methionine + ATP + H2O = S-adenosyl-L-methionine + phosphate + diphosphate [RHEA:21080]
  Cofactors: Mn(2+), Mg(2+), Co(2+), K(+)
  Location: Cytoplasm
  Evidence for the pathway: by similarity
Step 1 of 1: S-adenosylmethionine synthase 2, gene SAMS2, UniProt Q56TU3, EC 2.5.1.6
  L-methionine + ATP + H2O = S-adenosyl-L-methionine + phosphate + diphosphate [RHEA:21080]
  Cofactors: Mn(2+), Mg(2+), Co(2+), K(+)
  Location: Cytoplasm
  Function: Catalyzes the formation of S-adenosylmethionine from methionine and ATP. The reaction comprises two steps that are both catalyzed by the same enzyme: formation of S-adenosylmethionine (AdoMet) and triphosphate, and subsequent hydrolysis of the triphosphate.
  Evidence for the pathway: by similarity

Pathway: S-adenosyl-L-methionine biosynthesis (amino-acid biosynthesis) in Daucus carota (Wild carrot).
